Pathway: butanoate metabolism
Organism: Paraburkholderia xenovorans (strain LB400)

Class: Lipid metabolism

Member: D-(-)-3-hydroxybutyrate oligomer hydrolase, gene Bxeno_B0795, UniProt Q13Q76, EC 3.1.1.22
  (3R)-hydroxybutanoate dimer + H2O = 2 (R)-3-hydroxybutanoate + H(+) [RHEA:10172]
  Location: Secreted
  Evidence for the pathway: by sequence model
